ZFAND3 (zinc finger, AN1-type domain 3)
Signalling relations curated in SPIKE. Organism: Homo sapiens.

Interacts with: GOLM1 (IP) [PMID 16169070]